Candidate Homo sapiens genes, from OCR of the figure and alias matching: MICE, SIRT1, BAX

Caption: The signal pathway of PIO on mitochondria‐mediated apoptosis in cisplatin nephrotoxicity
Paper: Pioglitazone alleviates cisplatin nephrotoxicity by suppressing mitochondria‐mediated apoptosis via SIRT1/p53 signalling. Jiong Zhang, et al. J Cell Mol Med. 2020 Oct;24(20):11718-11728. PMC7578900, F7
Pathway figure: Signal pathway of PIO on mitochondria‐mediated apoptosis in cisplatin nephrotoxicity
